Bioconversion of xylose to ethylene glycol and glycolate using engineered C
Bioconversion of Xylose to Ethylene Glycol and Glycolate in Engineered Corynebacterium glutamicum. Seung Soo Lee, et al. ACS Omega. 2019 Dec 17;4(25):21279-21287. PMC6921644, F1

Bioconversion of xylose to ethylene glycol and glycolate using engineered C. glutamicum. (A) Xylose was converted to either ethylene glycol or glycolate via synthetic metabolic pathways in C. glutamicum. The SL-1 strain (C. glutamicum ΔxylB [encoding xylulose kinase]) was used as the parental strain for the bioconversion. To convert xylose to either ethylene glycol or glycolate, five enzymatic steps (shown in colored arrows) were used by expressing genes encoding xylose isomerase (xylA) from E. coli, d-tagatose 3-epimerase (dte) from P. cichorii, l-fuculokinase (fucK) from E. coli, l-fuculose phosphate aldolase (fucA) from E. coli, aldehyde dehydrogenase (aldA) from E. coli, and aldehyde reductase (yqhD) from E. coli in SL-1. Red “X” represents gene deletion in C. glutamicum. Abbreviations: G6P, glucose 6-phosphate; DHAP, dihydroxyacetone phosphate; PP pathway, pentose phosphate pathway; Xu5P, xylulose 5-phosphate; GAP, glyceraldehyde 3-phosphate; and AcCoA, acetyl-CoA.
